OptFlux repository model iAbaylyiV4: allantoin degradation to glyoxylate II
Organism: Acinetobacter baylyi ADP1
1 reaction and 1 gene.
The model file names no subsystems; reactions are grouped by the subsystem or pathway that their identifiers have in BiGG, VMH, KEGG or MetaCyc, so a group may be only a fragment of its pathway.

reaction | equation | compartment | EC | gene rule | PMID
UREIDOGLYCOLATE-HYDROLASE-RXN: ureidoglycolate hydrolase | (s)-ureidoglycolate + h2o => 2 nh4+ + glyoxylate + co2 | cytosol | - | ACIAD_RS16020 | -